nuclear receptor coactivator 3
KEGG ortholog K11256
Symbol: NCOA3, ACTR, KAT13B
EC: 2.3.1.48

[Pathways]
  Endocrine resistance (map01522)
  map04900 (map04900)
  Estrogen signaling pathway (map04915)
  Thyroid hormone signaling pathway (map04919)
  Pathways in cancer (map05200)
  Breast cancer (map05224)

[Functional classification]
  KEGG Orthology (KO) > Brite Hierarchies > Protein families: genetic information processing > Chromosome and associated proteins
  Enzymes > 2. Transferases > 2.3  Acyltransferases > 2.3.1  Transferring groups other than aminoacyl groups > 2.3.1.48  histone acetyltransferase
  Chromosome and associated proteins > Eukaryotic type > Histone modification proteins > HATs (histone acetyltransferases)

[Genes in model organisms]
  Homo sapiens (human): NCOA3
  Mus musculus (house mouse): Ncoa3
  Rattus norvegicus (rat): Ncoa3
  Danio rerio (zebrafish): ncoa3

[Cross-references]
  GO: 0004402

[References]
  Wu Z et al. Role of nuclear receptor coactivator 3 (ncoa3) in pluripotency maintenance. J Biol Chem 287:38295-304 (2012) doi:10.1074/jbc.M112.373092
  Chen H et al. Nuclear receptor coactivator ACTR is a novel histone acetyltransferase and forms a multimeric activation complex with P/CAF and CBP/p300. Cell 90:569-80 (1997) PMID:9267036
